Pathway figure: Simplified representation of the Hedgehog (Hh) signaling pathway and its role in basal cell carcinoma (BCC) pathogenesis
Paper: Hedgehog Pathway Inhibitors and Their Utility in Basal Cell Carcinoma: A Comprehensive Review of Current Evidence. Evelyn Yu-Xin Tay, et al. Dermatol Ther (Heidelb). 2019 Mar;9(1):33-49. PMC6380977, F1

Caption: A simplified representation of the Hedgehog (Hh) signaling pathway and its role in basal cell carcinoma (BCC) pathogenesis. a In the absence of the Hh ligand, the full-length glioma-associated oncogene (GliFL) is phosphorylated by protein kinase A (PKA), glycogen synthase kinase-3 (GSK 3), and casein kinase 1 (CK1). This results in cleavage of the full-length Gli into the Gli repressor (GliR) that acts downstream to prevent transcription of the target genes. b In the presence of the Hh ligand, Smoothened (Smo) protein is phosphorylated by PKA and CK1, which leads to the formation of the Gli activator (GliA) and in turn to activation of downstream transcription. PTCH Protein patched homolog 1
